Glyoxylate and dicarboxylate metabolism in Synechocystis sp. PCC 6803
Subsystem of iJN678, a genome-scale metabolic model of Synechocystis sp. PCC 6803. It holds 16 reactions and 20 genes.

- 4 Hydroxy 2 oxoglutarate <=> Glyoxylate + Pyruvate in the cytosol. 2-dehydro-3-deoxy-phosphogluconate aldolase (EC 4.1.3.16, 4.1.3.42), encoded by eda.
- Glyoxylate + L-Serine <=> Glycine + Hydroxypyruvate in the cytosol. Serine-glyoxilate aminotransferase (EC 2.6.1.45), encoded by sll1559.
- L-Alanine + Glyoxylate <=> Glycine + Pyruvate in the cytosol. Alanine glyoxylate aminotransferase  irreversible (EC 2.6.1.44), encoded by sll1559.
- H+ + Hydroxypyruvate + NADH => (R)-Glycerate + NAD+ in the cytosol. Hydroxypyruvate reductase (NADH) (EC 1.1.1.26, 1.1.1.29, 1.1.1.81), encoded by serA or ddh.
- ATP + (R)-Glycerate => 3-Phospho-D-glycerate + ADP + H+ in the cytosol. Glycerate kinase (EC 2.7.1.31), encoded by slr1840.
- 2-Hydroxy-3-oxopropanoate + H+ + NADH <=> (R)-Glycerate + NAD+ in the cytosol. Tartronate semialdehyde reductase (EC 1.1.1.60), encoded by mmsB.
- Glyoxylate + H2O + O2 <=> Hydrogen peroxide + H+ + Oxalate in the cytosol. Glyoxylate dehydrogenase (EC 1.2.3.5), encoded by sll1556.
- H+ + Oxalate => CO2 + Formate in the cytosol. Oxalate decarboxylase (EC 4.1.1.2), encoded by sll1358.
- 2 Ferricytochrome c6 [periplasm] + Formate [cytosol] => CO2 [cytosol] + 2 Ferrocytochrome c6 [periplasm] + H+ [cytosol]. Formate Dehydrogenase (ferrocytochrome c6) (periplasm), encoded by sll1359.
- 2 Glyoxylate + H+ => 2-Hydroxy-3-oxopropanoate + CO2 in the cytosol. Glyoxalate carboligase (EC 4.1.1.47), encoded by ilvB and ilvG and ilvN.
- 5,10-Methylenetetrahydrofolate + NADP+ => 5,10-Methenyltetrahydrofolate + NADPH in the cytosol. Methylenetetrahydrofolate dehydrogenase (NADP) (EC 1.5.1.5), encoded by folD.
- H2O + 5,10-Methenyltetrahydrofolate <=> 10-Formyltetrahydrofolate + H+ in the cytosol. Methenyltetrahydrofolate cyclohydrolase (EC 3.5.4.9, 1.5.1.15), encoded by folD.
- 10-Formyltetrahydrofolate + H2O => Formate + H+ + 5,6,7,8-Tetrahydrofolate in the cytosol. Formyltetrahydrofolate deformylase (EC 3.5.1.10), encoded by purU.
- 2-Phosphoglycolate + H2O => Glycolate + Phosphate in the cytosol. Phosphoglycolate phosphatase (EC 3.1.3.18), encoded by cbbZp or slr0458.
- Glycolate + O2 => Glyoxylate + Hydrogen peroxide in the cytosol. Glycolate oxidase (EC 1.1.3.15), encoded by (glcD or slr0806) and glcE and glcF.
- Glycolate + NAD+ => Glyoxylate + H+ + NADH in the cytosol. Glycolate dehydrogenase (NAD) (EC 1.1.1.79, 1.1.1.26, 1.1.1.29), encoded by (glcD or slr0806) and glcE and glcF.